iAM_Pb448: Cofactor and Prosthetic Group Metabolism
Organism: Plasmodium berghei
1 reaction and 6 genes.
The model file names no subsystems; reactions are grouped by the subsystem or pathway that their identifiers have in BiGG, VMH, KEGG or MetaCyc, so a group may be only a fragment of its pathway.

1. Hydrogen peroxide reductase (thioredoxin), EC 1.11.1.15, 1.11.1.16
   Hydrogen peroxide + Reduced thioredoxin <=> 2 H2O + Oxidized thioredoxin  (cytosol)
   Genes: PBANKA_061050 and (PBANKA_132090 or PBANKA_122800 or PBANKA_130280 or PBANKA_143080 or ((PBANKA_122800 or PBANKA_130280 or PBANKA_143080) and PBANKA_082630))

Genes: PBANKA_061050, PBANKA_132090, PBANKA_122800, PBANKA_130280, PBANKA_143080, PBANKA_082630